Kinase: Atm (ataxia telangiectasia mutated)
Species: Mus musculus
Database: PhosphoSitePlus kinase-substrate dataset
Notation: residue and position, then seven residues on each side, with modifiable residues in lower case

Substrates (23):
- Ager (advanced glycosylation end product-specific receptor): S376 EERKAPEsQEDEEER (in vivo and in vitro, human kinase); S389 ERAELNQsEEAEMPE (in vivo and in vitro, human kinase)
- Atm (ataxia telangiectasia mutated): S1987 SPTFEEGsQGTTIsS (in vivo and in vitro)
- Banp (BTG3 associated nuclear protein): S370 PTSELQQsQPQALHY (in vivo and in vitro, human kinase)
- C1qbp (complement component 1, q subcomponent binding protein): S147 FDGEEEPsQGQKAEE in MAM33 (in vitro, human kinase)
- Cops3 (COP9 signalosome subunit 3): S410 FVQKsMGsQEDDSGN (in vivo, human kinase)
- Creb1 (cAMP responsive element binding protein 1): S107 sVDsVTDsQKRREIL in pKID (in vivo)
- Dbn1 (drebrin 1): S658 SEGyFsQsQEEEFAQ (in vivo, human kinase)
- Dck (deoxycytidine kinase): S74 EFEELTtsQKSGGNV in dNK (in vivo and in vitro, human kinase)
- H2ax (H2A.X variant histone): S139 GkKAsQAsQEy____ (in vivo and in vitro)
- Mcm3 (minichromosome maintenance complex component 3): S732 sQEKtDDsQEtQDsQ (in vitro, human kinase); S725 HtPKtDDsQEKtDDs (in vitro, human kinase); S732 sQEKtDDsQEtQDsQ (in vivo); S725 HtPKtDDsQEKtDDs (in vivo)
- Nbn (nibrin): T278 VDVGITNtQLIISHS in NIBRIN_BRCT_II (in vivo, human kinase)
- Ppp2r1a (protein phosphatase 2, regulatory subunit A, alpha): S401 VIGIRQLsQSLLPAI (in vivo and in vitro, human kinase)
- Pten (phosphatase and tensin homolog): S398 PFDEDQHsQITKV__ (in vivo)
- Rbbp8 (retinoblastoma binding protein 8, endonuclease): T843 FRYIPPNtPENFWEV in SAE2 (in vivo, human kinase); T855 WEVGFPStQTCLERG in SAE2 (in vivo, human kinase); T855 WEVGFPStQTCLERG in SAE2 (in vivo)
- Smc1a (structural maintenance of chromosomes 1A): S957 ISQEEGSsQGEESVS in SMC_N (in vivo)
- Stk11 (serine/threonine kinase 11): T366 IEDGIIytQDFTVPG (in vivo and in vitro); S431 sNKIRRLsACKQQ__ (in vivo and in vitro)
- Syn1 (synapsin I): S656 APPRPSLsQDEVKAE (in vivo)
- Tp63: S41 SYYRSAMsQSTQTSE (in vivo, human kinase)
- Trim28 (tripartite motif-containing 28): S824 LPSAGLssQELSGPG (in vivo)
- Trp53 (transformation related protein 53): S18 IsLELPLsQEtFsGL in P53_TAD (in vivo)
- Ttc5 (tetratricopeptide repeat domain 5): S203 TGQNPKIsQQALSAY (in vitro, human kinase)
- Uimc1 (ubiquitin interaction motif containing 1): S205 SGSWDQSsQPVFENE (in vitro, human kinase); S402 TTSRGQSsQGLFVEE (in vitro, human kinase)
- Usp15 (ubiquitin specific peptidase 15): S678 LPSENENsQSEDSVG in UCH (in vivo)
